Organism: Bos taurus
Type: enzyme
General function: Carbohydrate transport and metabolism

Associated metabolites:
NAD; D-Glyceraldehyde 3-phosphate; Glyceric acid 1,3-biphosphate; NADH

Protein: Glyceraldehyde 3-phosphate dehydrogenase (gene GAPDH, UniProt Q0QES8, BMDBP00694)